NOL12: pathway-derived functional interactions
Reactome functional interaction network. Organism: Homo sapiens.

- NOL12 acts on [activation] BMS1, DCAF13, DDX47, DDX49, DDX52, DHX37, EMG1, FBL, FCF1, HEATR1, IMP3, IMP4, KRR1, MPHOSPH10, NOC4L, NOL11, NOL6, NOP14, NOP56, NOP58, PDCD11, PWP2, RCL1, RPS14, RPS2, RPS6, RPS7, RPS9, RRP36, RRP7A, RRP9, SNU13, TBL3, UTP11, UTP14A, UTP15, UTP18, UTP20, UTP25, UTP3, UTP4, UTP6, WDR3, WDR36, WDR43, WDR46, WDR75.
- NOL12 is functionally linked, without direction, to [same reaction] BOP1, EXOSC10, RBM28, RRP1, XRN2.